MNXR169576: reaction in the MetaNetX namespace

Reaction: an N-acyl-sphingoid base + phosphate = an N-acylsphingoid base 1-phosphate + H2O
Mass and charge balanced.

The same reaction in each source database:
- Rhea 50888: an N-acylsphingoid base 1-phosphate + H2O = an N-acyl-sphingoid base + phosphate
